L-methionine biosynthesis via salvage pathway in Cronobacter sakazakii (Enterobacter sakazakii)

Class: Amino-acid biosynthesis

Sub-pathway: L-methionine from S-methyl-5-thio-alpha-D-ribose 1-phosphate
Step 2 of 6: Methylthioribulose-1-phosphate dehydratase, gene mtnB, UniProt Q3ZUZ8, EC 4.2.1.109
  5-(methylsulfanyl)-D-ribulose 1-phosphate = 5-methylsulfanyl-2,3-dioxopentyl phosphate + H2O [RHEA:15549]
  Cofactors: Zn(2+)
  Evidence for the pathway: by sequence model
Step 3 of 6: Enolase-phosphatase E1, gene mtnC, UniProt Q3ZUZ9, EC 3.1.3.77
  5-methylsulfanyl-2,3-dioxopentyl phosphate + H2O = 1,2-dihydroxy-5-(methylsulfanyl)pent-1-en-3-one + phosphate [RHEA:21700]
  Cofactors: Mg(2+)
  Function: Bifunctional enzyme that catalyzes the enolization of 2,3-diketo-5-methylthiopentyl-1-phosphate (DK-MTP-1-P) into the intermediate 2-hydroxy-3-keto-5-methylthiopentenyl-1-phosphate (HK-MTPenyl-1-P), which is then dephosphorylated to form the acireductone 1,2-dihydroxy-3-keto-5-methylthiopentene (DHK-MTPene).
  Evidence for the pathway: by sequence model
Step 4 of 6: Enolase-phosphatase E1, gene mtnC, UniProt Q3ZUZ9, EC 3.1.3.77
  5-methylsulfanyl-2,3-dioxopentyl phosphate + H2O = 1,2-dihydroxy-5-(methylsulfanyl)pent-1-en-3-one + phosphate [RHEA:21700]
  Cofactors: Mg(2+)
  Evidence for the pathway: by sequence model
Step 5 of 6: Acireductone dioxygenase, gene mtnD, UniProt Q3ZV00, EC 1.13.11.54, 1.13.11.53
  1,2-dihydroxy-5-(methylsulfanyl)pent-1-en-3-one + O2 = 3-(methylsulfanyl)propanoate + CO + formate + 2 H(+) [RHEA:14161]
  1,2-dihydroxy-5-(methylsulfanyl)pent-1-en-3-one + O2 = 4-methylsulfanyl-2-oxobutanoate + formate + 2 H(+) [RHEA:24504]
  Cofactors: Fe(2+), Ni(2+)
  Evidence for the pathway: by sequence model
